ZNF257 (Homo sapiens): relations recorded in Comparative Toxicogenomics Database
Pathway Commons computed the links between genes from records about chemicals. Many just mean that two genes share a chemical or a treatment in the cited papers.

ZNF257 is affected by Aflatoxin B2 alpha [PMID 30157460]; CGP 52608 [PMID 28238834]; Zinc deficiency [PMID 16979875]; arsenite(3-) [PMID 23974009]; benzo[a]pyrene [PMID 27901495]; benzo[e]pyrene [PMID 30157460]; cadmium atom [PMID 35301059]; copper(II) oxide [PMID 22077320]; copper(II) sulfate [PMID 19549813]; ethanol [PMID 23378141]; ethyl methanesulfonate [PMID 23649840]; leflunomide [PMID 28988120]; methapyrilene [PMID 30157460]; methyl methanesulfonate [PMID 23649840]; nickel sulfate [PMID 22714537]; phorbol 13-acetate 12-myristate [PMID 16979875].
ZNF257 is in a complex with RORA.